PPP2R3B (Homo sapiens): relations recorded in INOH
These relations were computed from reaction records, so a cited paper may support only one of the underlying steps. Where INOH names a whole class, such as kinases, every member is listed, tested or not.

PPP2R3B controls phosphorylation of ARAF [PMID 17097148]; BRAF [PMID 17097148]; RAF1 [PMID 17097148].